Organism: Cupriavidus necator (strain ATCC 17699 / DSM 428 / KCTC 22496 / NCIMB 10442 / H16 / Stanier 337) (Ralstonia eutropha)

Sub-pathway: alpha-ribazole from 5,6-dimethylbenzimidazole
Step 1 of 2: Nicotinate-nucleotide--dimethylbenzimidazole phosphoribosyltransferase, gene cobT (H16_A2968), UniProt Q0K7H7, EC 2.4.2.21
  5,6-dimethylbenzimidazole + nicotinate beta-D-ribonucleotide = alpha-ribazole 5'-phosphate + nicotinate + H(+) [RHEA:11196]
  Function: Catalyzes the synthesis of alpha-ribazole-5'-phosphate from nicotinate mononucleotide (NAMN) and 5,6-dimethylbenzimidazole (DMB).
  Evidence for the pathway: by sequence model

Pathway: alpha-ribazole biosynthesis (nucleoside biosynthesis) in Cupriavidus necator (strain ATCC 17699 / DSM 428 / KCTC 22496 / NCIMB 10442 / H16 / Stanier 337) (Ralstonia eutropha).
